A KEGG ortholog group

Reactions catalysed:
ATP + (9S,13S,15Z)-12-Oxo-10,11-dihydrophyto-15-enoate + CoA <=> AMP + Diphosphate + OPC8-CoA (R07887)

Pathways:
alpha-Linolenic acid metabolism (map00592)
Metabolic pathways (map01100)
Biosynthesis of secondary metabolites (map01110)

Modules:
Jasmonic acid biosynthesis (M00113)

The ortholog described above: OPC-8:0 CoA ligase 1
KEGG ortholog K10526
Symbol: OPCL1
EC: 6.2.1.-

Genes in model organisms:
Arabidopsis thaliana (thale cress): AT1G20480, AT1G20490, AT1G20500, OPCL1, 4CL8
Oryza sativa japonica (Japanese rice): 107276326, 4CLL4

Cross-references:
GO: 0016207

References:
Kienow L et al. Jasmonates meet fatty acids: functional analysis of a new acyl-coenzyme A synthetase family from Arabidopsis thaliana. J Exp Bot 59:403-19 (2008) doi:10.1093/jxb/erm325
